Pathway: molybdopterin biosynthesis
Organism: Haemophilus ducreyi (strain 35000HP / ATCC 700724)

Class: Cofactor biosynthesis

Member: GTP 3',8-cyclase, gene moaA (HD_1392), UniProt Q7VLN1, EC 4.1.99.22
  GTP + AH2 + S-adenosyl-L-methionine = (8S)-3',8-cyclo-7,8-dihydroguanosine 5'-triphosphate + 5'-deoxyadenosine + L-methionine + A + H(+) [RHEA:49576]
  Cofactors: [4Fe-4S] cluster
  Function: Catalyzes the cyclization of GTP to (8S)-3',8-cyclo-7,8-dihydroguanosine 5'-triphosphate.
  Evidence for the pathway: by sequence model
Member: Cyclic pyranopterin monophosphate synthase, gene moaC (HD_1391), UniProt Q7VLN2, EC 4.6.1.17
  (8S)-3',8-cyclo-7,8-dihydroguanosine 5'-triphosphate = cyclic pyranopterin phosphate + diphosphate [RHEA:49580]
  Function: Catalyzes the conversion of (8S)-3',8-cyclo-7,8-dihydroguanosine 5'-triphosphate to cyclic pyranopterin monophosphate (cPMP).
  Evidence for the pathway: by sequence model
Member: Molybdopterin synthase catalytic subunit, gene moaE (HD_1389), UniProt Q7VLN4, EC 2.8.1.12
  2 [molybdopterin-synthase sulfur-carrier protein]-C-terminal-Gly-aminoethanethioate + cyclic pyranopterin phosphate + H2O = molybdopterin + 2 [molybdopterin-synthase sulfur-carrier protein]-C-terminal Gly-Gly + 2 H(+) [RHEA:26333]
